Selenocysteinyl-tRNA(Sec) biosynthesis in Rhodococcus opacus (strain B4)

Class: Aminoacyl-tRNA biosynthesis

Sub-pathway: L-seryl-tRNA(Sec) from L-serine and tRNA(Sec)
Step 1 of 1: Serine--tRNA ligase, gene serS (ROP_39200), UniProt C1B914, EC 6.1.1.11
  tRNA(Ser) + L-serine + ATP = L-seryl-tRNA(Ser) + AMP + diphosphate + H(+) [RHEA:12292]
  tRNA(Sec) + L-serine + ATP = L-seryl-tRNA(Sec) + AMP + diphosphate + H(+) [RHEA:42580]
  Location: Cytoplasm
  Evidence for the pathway: by sequence model
